Transport systems of one family in the Transporter Classification Database (Auxiliary transport proteins).

BrcD accessory protein to BrcT (the ABC brochocin-C exporter)
Example: BrcD of Brochothrix campestris [Gram-positive bacteria]
Protein: O85759 - BrcD - Brochothrix campestris - Membrane / Single-pass type I membrane protein
PMIDs: 9835559

PedC accessory protein to PedD (the ABC pediocin exporter)
Example: PedC of Pediococcus acidilactici [Gram-positive bacteria]
Protein: pedC (P37249) - Pediocin PA-1 biosynthesis protein PedC - Pediococcus acidilactici - 1 TMS - Membrane / Single-pass type I membrane protein
PMIDs: 1514784, 7764941

The entry described above is The ABC Bacteriocin Exporter Accessory Protein (BEA) Family (TC 8.A.12).